pathway: Biotin metabolism

ModelSEED model template for archaea, version 6. Each reaction is followed by the functional roles that bring it into a model.

ATP + BIOT => PPi + Biotinyl-5-AMP (rxn00792; conditional)
  requires: Biotin-protein ligase (EC 6.3.4.15) OR Biotin--protein ligase (EC 6.3.4.9, EC 6.3.4.10, EC 6.3.4.11, EC 6.3.4.15)
H2O + Biocytin <=> L-Lysine + BIOT (rxn00795; conditional)
ATP + CoA + Pimelate => PPi + AMP + H+ + Pimeloyl-CoA (rxn02296; conditional)
  requires: Pimeloyl-CoA synthase (EC 6.2.1.14)
L-Alanine + H+ + Pimeloyl-CoA => CoA + CO2 + 8-Amino-7-oxononanoate (rxn02297; conditional)
  requires: 8-amino-7-oxononanoate synthase (EC 2.3.1.47)
S-Adenosyl-L-methionine + 8-Amino-7-oxononanoate <=> 7-8-Diaminononanoate + S-Adenosyl-4-methylthio-2-oxobutanoate (rxn02312; conditional)
  requires: Adenosylmethionine-8-amino-7-oxononanoate aminotransferase (EC 2.6.1.62)
ATP + CO2 + 7-8-Diaminononanoate => ADP + Phosphate + 3 H+ + Dethiobiotin (rxn02277; conditional)
  requires: Dethiobiotin synthetase (EC 6.3.3.3) OR Dethiobiotin synthase BioD (EC 6.3.3.3)
CoA + Biotinyl-5-AMP <=> AMP + Biotinyl-CoA (rxn02669; conditional)
Biotinyl-5-AMP + Apo-[carboxylase] <=> AMP + H+ + Holo-[carboxylase] (rxn06864; conditional)
  requires: Biotin--protein ligase (EC 6.3.4.9, EC 6.3.4.10, EC 6.3.4.11, EC 6.3.4.15)
NADPH + H+ + d-biotin d-sulfoxide => H2O + NADP + BIOT (rxn08179; conditional)
  requires: Biotin sulfoxide reductase (EC 1.-.-.-) OR Biotin sulfoxide reductase OR Free methionine-(S)-sulfoxide reductase
H2O + Pimelyl-[acyl-carrier protein] methyl ester <=> Methanol + Pimelyl-[acyl-carrier protein] (rxn16573; conditional)
  requires: Pimeloyl-[acyl-carrier protein] methyl ester esterase BioG (EC 3.1.1.85) OR Pimeloyl-[acyl-carrier protein] methyl ester esterase BioH (EC 3.1.1.85) OR Pimeloyl-[acyl-carrier protein] methyl ester esterase BioJ (EC 3.1.1.85)
L-Alanine + H+ + Pimelyl-[acyl-carrier protein] => CO2 + 8-Amino-7-oxononanoate + ACP (rxn21864; conditional)
  requires: 8-amino-7-oxononanoate synthase (EC 2.3.1.47)